chlorantranilipole
Oncorhynchus mykiss, Comparative Toxicogenomics Database, MeSH C517733

Interactions in context:
- [cyhalothrin co-treated with chlorantranilipole] results in increased expression of AFP protein (PMID 36813254)
- [Vitamin A co-treated with Cholecalciferol co-treated with Vitamin E co-treated with Ascorbic Acid] inhibits the reaction [[cyhalothrin co-treated with chlorantranilipole] results in increased expression of AFP protein] (PMID 36813254)
- [cyhalothrin co-treated with chlorantranilipole] results in increased expression of BCL2 protein (PMID 36813254)
- [Vitamin A co-treated with Cholecalciferol co-treated with Vitamin E co-treated with Ascorbic Acid] inhibits the reaction [[cyhalothrin co-treated with chlorantranilipole] results in increased expression of BCL2 protein] (PMID 36813254)
- [cyhalothrin co-treated with chlorantranilipole] results in decreased expression of CDH1 protein (PMID 36813254)
- [Vitamin A co-treated with Cholecalciferol co-treated with Vitamin E co-treated with Ascorbic Acid] inhibits the reaction [[cyhalothrin co-treated with chlorantranilipole] results in decreased expression of CDH1 protein] (PMID 36813254)
- [cyhalothrin co-treated with chlorantranilipole] results in increased activity of GPT protein (PMID 36813254)
- [Vitamin A co-treated with Cholecalciferol co-treated with Vitamin E co-treated with Ascorbic Acid] inhibits the reaction [[cyhalothrin co-treated with chlorantranilipole] results in increased activity of GPT protein] (PMID 36813254)
- [cyhalothrin co-treated with chlorantranilipole] results in increased expression of MKI67 protein (PMID 36813254)
- [Vitamin A co-treated with Cholecalciferol co-treated with Vitamin E co-treated with Ascorbic Acid] inhibits the reaction [[cyhalothrin co-treated with chlorantranilipole] results in increased expression of MKI67 protein] (PMID 36813254)
- [cyhalothrin co-treated with chlorantranilipole] results in increased expression of TP53 protein (PMID 36813254)
- [Vitamin A co-treated with Cholecalciferol co-treated with Vitamin E co-treated with Ascorbic Acid] inhibits the reaction [[cyhalothrin co-treated with chlorantranilipole] results in increased expression of TP53 protein] (PMID 36813254)

Effects on cell and tissue processes:
- [cyhalothrin co-treated with chlorantranilipole] results in increased alkaline phosphatase activity, in Plasma (PMID 36813254)
- [Vitamin A co-treated with Cholecalciferol co-treated with Vitamin E co-treated with Ascorbic Acid] inhibits the reaction [[cyhalothrin co-treated with chlorantranilipole] results in increased alkaline phosphatase activity], in Plasma (PMID 36813254)
- [cyhalothrin co-treated with chlorantranilipole] affects cholesterol metabolic process, in Plasma (PMID 36813254)
- [[cyhalothrin co-treated with chlorantranilipole] affects cholesterol metabolic process] which results in decreased abundance of Cholesterol, HDL, in Plasma (PMID 36813254)
- [[cyhalothrin co-treated with chlorantranilipole] affects cholesterol metabolic process] which results in increased abundance of Cholesterol, in Plasma (PMID 36813254)
- [Vitamin A co-treated with Cholecalciferol co-treated with Vitamin E co-treated with Ascorbic Acid] inhibits the reaction [[[cyhalothrin co-treated with chlorantranilipole] affects cholesterol metabolic process] which results in increased abundance of Cholesterol], in Plasma (PMID 36813254)
- [Vitamin A co-treated with Cholecalciferol co-treated with Vitamin E co-treated with Ascorbic Acid] inhibits the reaction [[[cyhalothrin co-treated with chlorantranilipole] affects cholesterol metabolic process] which results in increased abundance of Cholesterol, HDL], in Plasma (PMID 36813254)
- [cyhalothrin co-treated with chlorantranilipole] results in increased collagen fibril organization, in Liver (PMID 36813254)
- [Vitamin A co-treated with Cholecalciferol co-treated with Vitamin E co-treated with Ascorbic Acid] inhibits the reaction [[cyhalothrin co-treated with chlorantranilipole] results in increased collagen fibril organization], in Liver (PMID 36813254)
- [cyhalothrin co-treated with chlorantranilipole] affects glycogen metabolic process, in Hepatocytes (PMID 36813254)
- [[cyhalothrin co-treated with chlorantranilipole] affects glycogen metabolic process] which results in decreased abundance of Glycogen, in Hepatocytes (PMID 36813254)
- [Vitamin A co-treated with Cholecalciferol co-treated with Vitamin E co-treated with Ascorbic Acid] inhibits the reaction [[[cyhalothrin co-treated with chlorantranilipole] affects glycogen metabolic process] which results in decreased abundance of Glycogen], in Hepatocytes (PMID 36813254)
- [cyhalothrin co-treated with chlorantranilipole] results in increased leukocyte migration involved in inflammatory response, in Liver (PMID 36813254)
- [Vitamin A co-treated with Cholecalciferol co-treated with Vitamin E co-treated with Ascorbic Acid] inhibits the reaction [[cyhalothrin co-treated with chlorantranilipole] results in increased leukocyte migration involved in inflammatory response], in Liver (PMID 36813254)
